Compound: p-Benzoquinone
KEGG compound C00472
Also called: Quinone; Chinone; 2,5-Cyclohexadiene-1,4-dione; 1,4-Benzoquinone

[Properties]
- Formula: C6H4O2
- Exact mass: 108.0211
- Mol weight: 108.09

[Reactions]
- 2 Hydroquinone + Oxygen <=> 2 p-Benzoquinone + 2 H2O (R02363, EC 1.14.18.1)
- p-Benzoquinone + NADPH + H+ <=> Hydroquinone + NADP+ (R05244, EC 1.6.5.6)
- p-Benzoquinone + Nitrite + NADP+ + H2O <=> 4-Nitrophenol + Oxygen + NADPH + H+ (R05258, EC 1.14.13.167)
- 4-Hydroxyaniline + H2O <=> p-Benzoquinone + Ammonia (R06852, EC 1.4.-.-)
- 2-Hydroxy-1,4-benzoquinone <=> p-Benzoquinone + H2O (R06854, EC 1.1.-.-)
- Hydrogen sulfide + Protein dithiol + 2 p-Benzoquinone <=> Protein-trisulfide + 2 Hydroquinone (R13227, EC 1.8.5.10)
- p-Benzoquinone + Selenite + H2O + 2 H+ <=> Hydroquinone + Selenate (R13388, EC 1.97.1.14)

[Pathways]
- Aminobenzoate degradation (map00627)
- Microbial metabolism in diverse environments (map01120)
- Chemical carcinogenesis - reactive oxygen species (map05208)

[Cross-references]
- CAS: 106-51-4
- PubChem: 3755
- PDB-CCD: PLQ[PDBj]
- NIKKAJI: J5.052K
